CASP7 (Homo sapiens): relations recorded in PhosphoSitePlus

CASP7 has its phosphorylation controlled by PAK2 [PMID 21555521, 23312004, 27889207].